Interferon type I signaling pathways
Organism: Bos taurus. WikiPathways WP3213.
This pathway was inferred from Homo sapiens pathway WP585 with a 95.0% conversion rate.
Classified as: Jak-Stat signaling pathway; immune response pathway

The type I IFNs (IFNα family, IFNβ, IFNω, IFNε and IFNκ) all bind to and signal via the type I IFN receptor complex. The type I receptor consists of two main IFNAR1, IFNAR2c receptor chains and other accessory proteins. The pathway above  (WP585) describes the Type I Interferon signaling pathways and shows both classical IFN signaling via the JAK-STAT pathway (dark lines) and other non-canonical IFN signaling pathways.

How the pathway is wired (the order is not curated; it follows the arrows of the diagram):
1. IFNAR2 binds IFNAR1
2. IFNAR1 -> IFNAR2 (dashed line)
3. IFNAR1 binds GAB2
4. IFNAR2 -> REL (dashed line)
5. REL binds NFkB
6. (IFNAR2, JAK1, IFNAR1, TYK2) -> ZAP70
7. (IFNAR2, JAK1, IFNAR1, TYK2) binds STAT3
8. (IFNAR2, JAK1, IFNAR1, TYK2) -> STAT1
9. ZAP70 binds CRKL
10. CRKL -> STAT5A
11. STAT3 binds STAT3
12. STAT1 binds STAT3
13. LCK binds ZAP70
14. PRMT1 binds IFNAR1
15. SOCS1 -| TYK2
16. TYK2 -> IFNAR1
17. TYK2 catalyses STAT5A
18. TYK2 catalyses VAV1
19. TYK2 catalyses CBL
20. TYK2 catalyses ISGF3 complex; P; P (STAT2, IRF9, STAT1)
21. TYK2 catalyses STAT1
22. TYK2 binds STAT4
23. VAV1 catalyses RAC1
24. RAC1 modifies RAC1
25. RAC1 catalyses MAP3K1
26. MAP3K1 catalyses MAP2K6
27. MAP3K1 catalyses MAP2K3
28. MAP2K6 catalyses MAPK14
29. MAPK14 catalyses RPS6KA5
30. MAPK14 catalyses RPS6KA4
31. RPS6KA5 catalyses CREB1
32. CREB1 binds CREB
33. RPS6KA4 catalyses CREB1
34. MAP2K3 catalyses MAPK14
35. CBL binds FYN
36. CBL binds CRKL
37. CRKL binds RAPGEF1
38. RAPGEF1 -> RAP1A
39. STAT1 binds STAT1
40. STAT1 binds GAS
41. STAT4 binds STAT4
42. SOCS3 -| Type I IFN Receptor Complex (JAK1, IFNAR1, TYK2, IFNAR2)
43. PTPN11 -| JAK1
44. PTPN11 -| (STAT2, IRF9, STAT1)
45. JAK1 binds IFNAR2
46. JAK1 catalyses (IRS1, IRS2)
47. IFNAR2 -> STAT2 (dashed line)
48. (IRS1, IRS2) binds PIK3R1
49. PIK3R1 -> PIK3R2
50. PIK3R1 -> PIK3CD
51. PIK3R2 -> PIK3CD
52. (PIK3CD, PIK3R1, PIK3R2) catalyses MTOR
53. MTOR catalyses (RPTOR, MLST8, MTOR)
54. (RPTOR, MLST8, MTOR) catalyses RPS6KB1
55. (RPTOR, MLST8, MTOR) -| EIF4EBP1
56. RPS6KB1 -> EIF4B
57. RPS6KB1 -| PDCD4
58. RPS6KB1 catalyses RPS6
59. EIF4B -> EIF4A1
60. EIF4A1 -> TRANSLATION INITIATION
61. PDCD4 -| EIF4A1
62. RPS6 -> TRANSLATION INITIATION
63. EIF4EBP1 -| EIF4E
64. EIF4E -> TRANSLATION INITIATION
65. GDP binds RAC1
66. GTP binds RAC1
67. STAT1 binds STAT2
68. STAT2 binds IRF9
69. IRF9 binds GAS
70. IRF9 binds ISRE
71. STAT3 binds GAS
72. (STAT1, STAT3) binds GAS
73. PIAS3 -| Gamma Activated Sequence
74. PIAS1 -| GAS
75. PIAS1 -| ISRE

Also drawn, without a connecting line: PTPRC; STAT1; STAT3; IRS1; MAPKAP1; PTPN6; IRS2; GNB2L1 (RACK1); MTOR; CRK; MLST8; RPTOR

Members (54): GAB2, CRK, CBL, RAPGEF1, RPS6KB1, PTPN6, IFNAR2, JAK1, MAPKAP1, CRKL, EIF4E, PIAS1, EIF4EBP1, RPTOR, PDCD4, STAT3, IRS1, SOCS1, SOCS3, FYN, IFNAR1, STAT1, STAT2, EIF4B, PIK3CD, RAC1, PTPN11, MAP2K3, STAT4, ZAP70, PTPRC, IRF9, PIAS3, RPS6KA4, TYK2, MTOR, MLST8, EIF4A1, LCK, REL, CREB1, STAT5A, PRMT1, MAP2K6, RAP1A, IRS2, RPS6KA5, PIK3R1, VAV1, RPS6, MAP3K1, RACK1, MAPK14, PIK3R2

Compounds: GTP, GDP

Diagram labels: Type I IFNs; Trans-Signalling; Negative regulators of IFN signaling; Negative regulators of IFN transcription
Notes on components:
- IFNAR1: INTERFERON RECEPTOR
- IFNAR2: INTERFERON RECEPTOR
Literature for components:
- GAB2: PMID 17604604
- CRK: PMID 10428508
- CBL: PMID 8780698
- IFNAR2: PMID 7665574
- JAK1: PMID 8232552, 9305869
- CRKL: PMID 9374471
- PIAS1: PMID 9724754
- IRS1: PMID 7608146
- SOCS1: PMID 9857039
- FYN: PMID 9196040
- IFNAR1: PMID 2153461
- PTPN11: PMID 10022928, 8524272
- STAT4: PMID 10644731
- TYK2: PMID 8628273
- IRS2: PMID 8550573
- IFNAR2: PMID 9295335, 1468582, 24696235
- IFNAR2: PMID 8181059, 8496154, 7665574
References:
- David M et al. (1995) Differential regulation of the alpha/beta interferon-stimulated Jak/Stat pathway by the SH2 domain-containing tyrosine phosphatase SHPTP1. Mol Cell Biol. PMID 8524272
- Uddin S et al. (1997) Interaction of p59fyn with interferon-activated Jak kinases. Biochem Biophys Res Commun. PMID 9196040
- Yan H et al. (1996) Molecular characterization of an alpha interferon receptor 1 subunit (IFNaR1) domain required for TYK2 binding and signal transduction. Mol Cell Biol. PMID 8628273
- Uzé G et al. (1990) Genetic transfer of a functional human interferon alpha receptor into mouse cells: cloning and expression of its cDNA. Cell. PMID 2153461
- Liu X et al. (2011) MicroRNA-499-5p promotes cellular invasion and tumor metastasis in colorectal cancer by targeting FOXO4 and PDCD4. Carcinogenesis. PMID 21934092
- Fish EN et al. (1999) Activation of a CrkL-stat5 signaling complex by type I interferons. J Biol Chem. PMID 9872990
- Burfoot MS et al. (1997) Janus kinase-dependent activation of insulin receptor substrate 1 in response to interleukin-4, oncostatin M, and the interferons. J Biol Chem. PMID 9305869
- Novick D et al. (1992) Soluble interferon-alpha receptor molecules are present in body fluids. FEBS Lett. PMID 1468582
- Song MM et al. (1998) The suppressor of cytokine signaling (SOCS) 1 and SOCS3 but not SOCS2 proteins inhibit interferon-mediated antiviral and antiproliferative activities. J Biol Chem. PMID 9857039
- Farrar JD et al. (2000) Recruitment of Stat4 to the human interferon-alpha/beta receptor requires activated Stat2. J Biol Chem. PMID 10644731
- Owczarek CM et al. (1997) Cloning and characterization of soluble and transmembrane isoforms of a novel component of the murine type I interferon receptor, IFNAR 2. J Biol Chem. PMID 9295335
- Uddin S et al. (1997) The IRS-pathway operates distinctively from the Stat-pathway in hematopoietic cells and transduces common and distinct signals during engagement of the insulin or interferon-alpha receptors. Blood. PMID 9326223
- Müller M et al. (1993) The protein tyrosine kinase JAK1 complements defects in interferon-alpha/beta and -gamma signal transduction. Nature. PMID 8232552
- Uddin S et al. (1999) Activation of the p38 mitogen-activated protein kinase by type I interferons. J Biol Chem. PMID 10514501
- Beadling C et al. (1994) Activation of JAK kinases and STAT proteins by interleukin-2 and interferon alpha, but not the T cell antigen receptor, in human T lymphocytes. EMBO J. PMID 7988557
- Platanias LC et al. (1999) CrkL and CrkII participate in the generation of the growth inhibitory effects of interferons on primary hematopoietic progenitors. Exp Hematol. PMID 10428508
- Fu XY (1992) A transcription factor with SH2 and SH3 domains is directly activated by an interferon alpha-induced cytoplasmic protein tyrosine kinase(s). Cell. PMID 1638633
- Platanias LC et al. (1996) The type I interferon receptor mediates tyrosine phosphorylation of insulin receptor substrate 2. J Biol Chem. PMID 8550573
- Domanski P et al. (1995) Cloning and expression of a long form of the beta subunit of the interferon alpha beta receptor that is required for signaling. J Biol Chem. PMID 7665574
- Gutch MJ et al. (1992) Tyrosine phosphorylation is required for activation of an alpha interferon-stimulated transcription factor. Proc Natl Acad Sci U S A. PMID 1280824
- Ahmad S et al. (1997) The type I interferon receptor mediates tyrosine phosphorylation of the CrkL adaptor protein. J Biol Chem. PMID 9374471
- You M et al. (1999) Shp-2 tyrosine phosphatase functions as a negative regulator of the interferon-stimulated Jak/STAT pathway. Mol Cell Biol. PMID 10022928
- Uddin S et al. (1996) Interaction of the c-cbl proto-oncogene product with the Tyk-2 protein tyrosine kinase. Biochem Biophys Res Commun. PMID 8780698
- Liu B et al. (1998) Inhibition of Stat1-mediated gene activation by PIAS1. Proc Natl Acad Sci U S A. PMID 9724754
- Asangani IA et al. (2008) MicroRNA-21 (miR-21) post-transcriptionally downregulates tumor suppressor Pdcd4 and stimulates invasion, intravasation and metastasis in colorectal cancer. Oncogene. PMID 17968323
- Colamonici OR et al. (1993) Identification of a novel subunit of the type I interferon receptor localized to human chromosome 21. J Biol Chem. PMID 8496154
- Uddin S et al. (1995) Interferon-alpha engages the insulin receptor substrate-1 to associate with the phosphatidylinositol 3'-kinase. J Biol Chem. PMID 7608146
- Darnell JE Jr (1997) STATs and gene regulation. Science. PMID 9287210
- Baychelier F et al. (2007) Involvement of the Gab2 scaffolding adapter in type I interferon signalling. Cell Signal. PMID 17604604
- Novick D et al. (1994) The human interferon alpha/beta receptor: characterization and molecular cloning. Cell. PMID 8181059
- Samarajiwa SA et al. (2014) Soluble IFN receptor potentiates in vivo type I IFN signaling and exacerbates TLR4-mediated septic shock. J Immunol. PMID 24696235
- Schindler C et al. (1992) Interferon-dependent tyrosine phosphorylation of a latent cytoplasmic transcription factor. Science. PMID 1496401